MNXR167704: reaction in the MetaNetX namespace

Reaction: reduced [NADPH--hemoprotein reductase] (MNXM1090405) + (5Z,8Z,11Z,14Z,17Z)-eicosapentaenoate (MNXM727959) + O2 (MNXM735438) = oxidized [NADPH--hemoprotein reductase] (MNXM1090406) + (17R,18S)-epoxy-(5Z,8Z,11Z,14Z)-eicosatetraenoate (MNXM33734) + H2O (WATER)
Not balanced or not checked.
Compounds:
- reduced [NADPH--hemoprotein reductase] (MNXM1090405; rheaG:11964)
- (5Z,8Z,11Z,14Z,17Z)-eicosapentaenoate (MNXM727959; chebi:58562), C20H29O2, charge -1, SMILES CC/C=C\C/C=C\C/C=C\C/C=C\C/C=C\CCCC(=O)[O-]
- O2 (MNXM735438; chebi:15379), O2, charge 0, SMILES O=O
- oxidized [NADPH--hemoprotein reductase] (MNXM1090406; rheaG:11965)
- (17R,18S)-epoxy-(5Z,8Z,11Z,14Z)-eicosatetraenoate (MNXM33734; chebi:76634), C20H29O3, charge -1, SMILES CC[C@@H]1O[C@@H]1C/C=C\C/C=C\C/C=C\C/C=C\CCCC(=O)[O-]
- H2O (WATER; mnx:WATER), H2O, charge 0, SMILES [H]O[H]

The same reaction in each source database:
- Rhea 39779: (5Z,8Z,11Z,14Z,17Z)-eicosapentaenoate + reduced [NADPH--hemoprotein reductase] + O2 = (17R,18S)-epoxy-(5Z,8Z,11Z,14Z)-eicosatetraenoate + oxidized [NADPH--hemoprotein reductase] + H2O + H(+)
